# pbpD-yuxK

Organism: Bacillus subtilis 168
Source: DBTBS 4.1

Genes
Genes Synonyms Direction Genome position Function COG ID
pbpD
+ 3233911..3235785 COG0744M
yuxK yugD + 3235806..3236219 COG3011S

Operon evidence: Genome analysis
Reference: Popham DL & Setlow P (1994), Genbank Z93933

Promoters

Binding factor Regulation Location Absolute position Binding seq.(cis-element) Experimental evidence
SigA Promoter -47:+18 3233844..3233908 CTAAATTTAACCTTCTCGTAATCTCAAAAGAATGGTACGATATGGCTAGAATTTAGGAGAAAAGA Popham DL, et al. (1994): PE

Terminator

Terminator sequence Absolute position Position from stop codon Free energy [kcal/mol] Downstream of
CAAAATCCTAAAACGGCTTCGTTTTAGGATTTTGTCATCTATTC
     >>>>>>>>>>    <<<<<<<<<<
3236265..3236288
46..69
-14.6
yuxK
